Organism: Gibberella zeae (strain ATCC MYA-4620 / CBS 123657 / FGSC 9075 / NRRL 31084 / PH-1) (Wheat head blight fungus) (Fusarium graminearum)

Member: Endo-1,4-beta-xylanase 1, gene XYL1, UniProt I1RQU5, EC 3.2.1.8
  Endohydrolysis of (1->4)-beta-D-xylosidic linkages in xylans. PMID:22313372
  Location: Secreted
Member: Endo-1,4-beta-xylanase A, gene XYLA, UniProt I1S2K3, EC 3.2.1.8
  Endohydrolysis of (1->4)-beta-D-xylosidic linkages in xylans. PMID:15629130
  Regulation: Inhibited by the proteinaceous endoxylanase inhibitor I from T.aestivum (TAXI-I).
  Location: Secreted
  Function: Endo-1,4-beta-xylanase involved in the hydrolysis of xylan, a major structural heterogeneous polysaccharide found in plant biomass representing the second most abundant polysaccharide in the biosphere, after cellulose. Plays an important role in causing fusarium head blight (FHB) on cereal crops.
Member: Endo-1,4-beta-xylanase B, gene XYLB, UniProt I1RII8, EC 3.2.1.8
  Endohydrolysis of (1->4)-beta-D-xylosidic linkages in xylans. PMID:15629130, PMID:22313372
  Regulation: Inhibited by the proteinaceous endoxylanase inhibitor I from T.aestivum (TAXI-I).
  Location: Secreted
Member: Endo-1,4-beta-xylanase C, gene XYLC, UniProt I1S3T9, EC 3.2.1.8
  Endohydrolysis of (1->4)-beta-D-xylosidic linkages in xylans.
  Regulation: Weakly inhibited by the wheat xylanase inhibiting protein I (XIP-I).
  Location: Secreted
Member: Endo-1,4-beta-xylanase D, gene XYLD, UniProt I1S3C6, EC 3.2.1.8
  Endohydrolysis of (1->4)-beta-D-xylosidic linkages in xylans. PMID:18707875
  Regulation: Inhibited by the wheat xylanase inhibiting protein I (XIP-I).
  Location: Secreted
  Function: Endo-1,4-beta-xylanase involved in the hydrolysis of xylan, a major structural heterogeneous polysaccharide found in plant biomass representing the second most abundant polysaccharide in the biosphere, after cellulose. Plays an important role in causing fusarium head blight (FHB) on cereal crops.

Pathway: xylan degradation (glycan degradation) in Gibberella zeae (strain ATCC MYA-4620 / CBS 123657 / FGSC 9075 / NRRL 31084 / PH-1) (Wheat head blight fungus) (Fusarium graminearum).
